Aspartate carbamoyltransferase (gene PYRB, UniProt Q5PJB2, HMDBP12491); also called Aspartate transcarbamylase, ATCase

Organism: Salmonella enterica subsp. enterica serovar Paratyphi A str. ATCC 9150
EC: 2.1.3.2
Domains: OTCace (PF00185), OTCace_N (PF02729)

Pathways
Alanine, aspartate and glutamate metabolism (map00250); Biosynthesis of cofactors (map01240); Pyrimidine metabolism (map00240); UMP biosynthesis via de novo pathway

Associated metabolites
Carbamoyl

Gene Ontology
Biological process: cellular amino acid metabolic process; 'de novo' pyrimidine nucleobase biosynthetic process; 'de novo' UMP biosynthetic process
Molecular function: amino acid binding; aspartate carbamoyltransferase activity

References
PMID 15531882